Reaction: H(+) (MNXM1) + lipid A (E. coli) (MNXM4655) + a phosphatidylethanolamine (MNXM734020) = lipid A 4'-(2-aminoethyl diphosphate) (E. coli) (MNXM728871) + a 1,2-diacyl-sn-glycerol (MNXM738562)
Mass and charge balanced.
Compounds:
- H(+) (MNXM1; mnx:PROTON), H, charge 1, SMILES [H+]
- lipid A (E. coli) (MNXM4655; chebi:134257), C94H174N2O25P2, charge -4, SMILES CCCCCCCCCCCCCC(=O)O[C@H](CCCCCCCCCCC)CC(=O)O[C@@H]1[C@@H](NC(=O)C[C@@H](CCCCCCCCCCC)OC(=O)CCCCCCCCCCC)[C@H](OC[C@H]2O[C@H](OP(=O)([O-])[O-])[C@H](NC(=O)C[C@H](O)CCCCCCCCCCC)[C@@H](OC(=O)C[C@H](O)CCCCCCCCCCC)[C@@H]2O)O[C@H](CO)[C@H]1OP(=O)([O-])[O-]
- a phosphatidylethanolamine (MNXM734020; metacycM:L-1-PHOSPHATIDYL-ETHANOLAMINE), C7H12NO8P*2, charge 0, SMILES [*]C(=O)OC[C@H](COP(=O)([O-])OCC[NH3+])OC([*])=O
- lipid A 4'-(2-aminoethyl diphosphate) (E. coli) (MNXM728871; chebi:87097), C96H181N3O28P3, charge -3, SMILES CCCCCCCCCCCCCC(=O)O[C@H](CCCCCCCCCCC)CC(=O)O[C@@H]1[C@@H](NC(=O)C[C@@H](CCCCCCCCCCC)OC(=O)CCCCCCCCCCC)[C@H](OC[C@H]2O[C@H](OP(=O)([O-])[O-])[C@H](NC(=O)C[C@H](O)CCCCCCCCCCC)[C@@H](OC(=O)C[C@H](O)CCCCCCCCCCC)[C@@H]2O)O[C@H](CO)[C@H]1OP(=O)([O-])OP(=O)([O-])OCC[NH3+]
- a 1,2-diacyl-sn-glycerol (MNXM738562; metacycM:DIACYLGLYCEROL), C5H6O5*2, charge 0, SMILES [*]C(=O)OC[C@H](CO)OC([*])=O

The same reaction in each source database:
- MetaCyc: a phosphatidylethanolamine + lipid A (E. coli) + H+ => a 1,2-diacyl-sn-glycerol + lipid A 4'-(2-aminoethyl diphosphate) (E. coli)

Names: lipid A phosphoethanolamine transferase
EC numbers: 2.7.8.43 (lipid A phosphoethanolamine transferase)
Source identifiers: MetaCyc RXN-16282
MetaNetX MNXR119989
